Tungsten (cpd00560) in ModelSEED biochemistry

formula W, charge 0, mass 1.0; SMILES [W]; InChIKey WFKWXMTUELFFGS-UHFFFAOYSA-N

KEGG C00753

Formed in:
- H2O [inside] + ATP [inside] + Tungsten [outside] => ADP [inside] + Phosphate [inside] + H+ [inside] + Tungsten [inside] (rxn05182)